Organism: Homo sapiens

Complexes listed under this subunit:
- [this subunit] x2 [PDB; PDB:3apu, PDB:3apw, PDB:3apv]

Subunit: ORM2